MNXR191145: reaction in the MetaNetX namespace

Reaction: 5-hydroxybenzimidazole + nicotinate beta-D-ribonucleotide = nicotinate + N1-(5-Phospho-alpha-D-ribosyl)-5-hydroxybenzimidazole
Not balanced or not checked.
Compounds:
- 5-hydroxybenzimidazole (MNXM1105098; biggM:5hbzid)
- nicotinate beta-D-ribonucleotide (MNXM1108016; chebi:57502), C11H12NO9P, charge -2, SMILES O=C([O-])C1=CC=C[N+]([C@@H]2O[C@H](COP(=O)([O-])[O-])[C@@H](O)[C@H]2O)=C1
- nicotinate (MNXM274; chebi:32544), C6H4NO2, charge -1, SMILES O=C([O-])C1=CN=CC=C1
- N1-(5-Phospho-alpha-D-ribosyl)-5-hydroxybenzimidazole (MNXM7577; biggM:5pr5hbz)

The same reaction in each source database:
- BiGG NN5HBPRT: H+ + Nicotinate + N1-(5-Phospho-alpha-D-ribosyl)-5-hydroxybenzimidazole = Nicotinate D-ribonucleotide + 5-hydroxybenzimidazole
